Hydrolyzable Tannins
Homo sapiens, Comparative Toxicogenomics Database, MeSH D047348

Hydrolyzable Tannins results in increased expression of protein modified form:
- ATF2, CREB1, JUN, MAPK1, MAPK3, MAPK8, MAPK9 (PMID 15976037)

Hydrolyzable Tannins results in decreased expression of mRNA:
- MUC2, NMNAT1 (PMID 29935245)

Hydrolyzable Tannins results in decreased activity of protein:
- ALKBH2 (PMID 31088072)

Hydrolyzable Tannins results in increased activity of protein:
- CASP3 (PMID 19490839)

Hydrolyzable Tannins results in increased expression of mRNA:
- LDLR (PMID 22153697)

Hydrolyzable Tannins affects the activity of protein:
- TP53 (PMID 35435491)

Interactions in context:
- Hydrolyzable Tannins inhibits the reaction [[TNF protein co-treated with IL1B protein] results in increased expression of CCL2 mRNA] (PMID 15976037)
- Hydrolyzable Tannins inhibits the reaction [[TNF protein co-treated with IL1B protein] results in increased expression of CCL4 mRNA] (PMID 15976037)
- Hydrolyzable Tannins inhibits the reaction [[TNF protein co-treated with IL1B protein] results in increased expression of CCL5 mRNA] (PMID 15976037)
- Hydrolyzable Tannins inhibits the reaction [[TNF protein co-treated with IL1B protein] results in increased expression of CCL8 mRNA] (PMID 15976037)
- Hydrolyzable Tannins inhibits the reaction [[TNF protein co-treated with IL1B protein] results in decreased expression of CCR4 mRNA] (PMID 15976037)
- Hydrolyzable Tannins inhibits the reaction [[TNF protein co-treated with IL1B protein] results in decreased expression of CCR5 mRNA] (PMID 15976037)
- Hydrolyzable Tannins inhibits the reaction [[TNF protein co-treated with IL1B protein] results in increased expression of CXCL5 mRNA] (PMID 15976037)
- Hydrolyzable Tannins inhibits the reaction [[TNF protein co-treated with IL1B protein] results in increased expression of CXCL6 mRNA] (PMID 15976037)
- Hydrolyzable Tannins inhibits the reaction [[TNF protein co-treated with IL1B protein] results in increased expression of CXCL8 mRNA] (PMID 15976037)
- Hydrolyzable Tannins inhibits the reaction [[TNF protein co-treated with IL1B protein] results in increased expression of IL1A mRNA] (PMID 15976037)
- Hydrolyzable Tannins inhibits the reaction [[TNF protein co-treated with IL1B protein] results in increased expression of IL1B mRNA] (PMID 15976037, 15976037)
- Hydrolyzable Tannins inhibits the reaction [[TNF protein co-treated with IL1B protein] results in increased expression of IL6 mRNA] (PMID 15976037)
- Hydrolyzable Tannins inhibits the reaction [[TNF protein co-treated with IL1B protein] results in increased expression of NFKBIA protein modified form] (PMID 15976037)
- Hydrolyzable Tannins inhibits the reaction [puag-haad results in increased expression of MUC2 mRNA] (PMID 29935245)
- Hydrolyzable Tannins inhibits the reaction [puag-haad results in increased expression of MUC2 protein] (PMID 29935245)
- Hydrolyzable Tannins inhibits the reaction [puag-haad results in increased expression of NMNAT1 mRNA] (PMID 29935245)
- Hydrolyzable Tannins inhibits the reaction [Tetradecanoylphorbol Acetate results in increased expression of PTGS2 mRNA] (PMID 24836925)

Effects on cell and tissue processes:
- ammonium ferrous sulfate inhibits the reaction [Hydrolyzable Tannins results in decreased DNA dealkylation involved in DNA repair], in Cell-Free System (PMID 31088072)
- Hydrolyzable Tannins results in decreased DNA dealkylation involved in DNA repair, in Cell-Free System (PMID 31088072)
- [Hydrolyzable Tannins results in decreased DNA dealkylation involved in DNA repair] which results in increased abundance of 1-methyladenine, in Cell-Free System (PMID 31088072)
- [Hydrolyzable Tannins results in decreased DNA dealkylation involved in DNA repair] which results in increased abundance of 3-methylcytosine, in Cell-Free System (PMID 31088072)
- Hydrolyzable Tannins results in increased negative regulation of DNA-binding transcription factor activity, in A549 Cells (PMID 15976037)
- Hydrolyzable Tannins results in increased negative regulation of protein serine/threonine phosphatase activity, in A549 Cells (PMID 15976037)
- Hydrolyzable Tannins inhibits the reaction [[[TNF protein co-treated with IL1B protein] results in increased positive regulation of DNA-binding transcription factor activity] which affects the localization of RELA protein], in A549 Cells (PMID 15976037)
- Hydrolyzable Tannins inhibits the reaction [[TNF protein co-treated with IL1B protein] results in increased positive regulation of NF-kappaB transcription factor activity], in A549 Cells (PMID 15976037)
- Hydrolyzable Tannins inhibits the reaction [[TNF protein co-treated with IL1B protein] results in increased positive regulation of p38MAPK cascade], in A549 Cells (PMID 15976037)
- Hydrolyzable Tannins results in increased positive regulation of p38MAPK cascade, in A549 Cells (PMID 15976037)
- Hydrolyzable Tannins inhibits the reaction [[TNF protein co-treated with IL1B protein] results in increased positive regulation of protein import into nucleus], in A549 Cells (PMID 15976037)
- Hydrolyzable Tannins inhibits the reaction [[[TNF protein co-treated with IL1B protein] results in increased positive regulation of protein import into nucleus] which affects the localization of RELA protein], in A549 Cells (PMID 15976037)
